dihydroprecondylocarpine acetate (enamine form) (cpd47767) in ModelSEED biochemistry

formula C23H29N2O4, charge 1, mass 397.493; SMILES CCC1=C[NH+]2CCc3c([nH]c4ccccc34)[C@@](COC(C)=O)(C(=O)OC)[C@H]1CC2; InChIKey OTBAOEPNAGWHCY-CVDCTZTESA-O

MetaCyc CPD-21549

Formed in:
- dihydroprecondylocarpine acetate <=> dihydroprecondylocarpine acetate (enamine form) (rxn57213)
Consumed in:
- dihydroprecondylocarpine acetate (enamine form) <=> Acetate + H+ + dehydrosecodine (rxn57457)